NAD(+) biosynthesis in Wolinella succinogenes (strain ATCC 29543 / DSM 1740 / CCUG 13145 / JCM 31913 / LMG 7466 / NCTC 11488 / FDC 602W) (Vibrio succinogenes)

Class: Cofactor biosynthesis

Sub-pathway: NAD(+) from deamido-NAD(+) (ammonia route)
Step 1 of 1: NH(3)-dependent NAD(+) synthetase, gene nadE (WS0206), UniProt Q7MAJ5, EC 6.3.1.5
  deamido-NAD(+) + NH4(+) + ATP = AMP + diphosphate + NAD(+) + H(+) [RHEA:21188]
  Function: Catalyzes the ATP-dependent amidation of deamido-NAD to form NAD. Uses ammonia as a nitrogen source.
  Evidence for the pathway: by sequence model
